B lymphoid tyrosine kinase
KEGG ortholog K08890
Symbol: BLK
EC: 2.7.10.2

## Pathways
  B cell receptor signaling pathway (map04662)

## Diseases
  Maturity onset diabetes of the young (MODY) (H00410)

## Functional classification
  KEGG Orthology (KO) > Brite Hierarchies > Protein families: metabolism > Protein kinases
  Enzymes > 2. Transferases > 2.7  Transferring phosphorus-containing groups > 2.7.10  Protein-tyrosine kinases > 2.7.10.2  non-specific protein-tyrosine kinase
  Protein kinases > Non-receptor tyrosine kinases > SRC family

## Genes in model organisms
  Homo sapiens (human): BLK
  Mus musculus (house mouse): Blk
  Rattus norvegicus (rat): Blk
  Danio rerio (zebrafish): blk

## Cross-references
  GO: 0004715

## References
  Islam KB et al. Molecular cloning, characterization, and chromosomal localization of a human lymphoid tyrosine kinase related to murine Blk. J Immunol 154:1265-72 (1995) PMID:7822795
